iECIAI39_1322: Lipopolysaccharide Biosynthesis Recycling
Organism: Escherichia coli IAI39
2 reactions and 6 genes.

- Periplasmic lipid A binding protein + 1' Phosphoethanolamin lipidIVa → 1' Phosphoethanolamin lipidIVa in the periplasm. Phosphoethanolamine lipid IVa transport via vector periplasm to extracellular, encoded by (lptB and yjgP and yjgQ) or (lptB and yjgP and yjgQ and yrbK).
- 1' Phosphoethanolamin lipidIVa [periplasm] → Periplasmic lipid A binding protein [periplasm] + 1' Phosphoethanolamin lipidIVa [extracellular space]. Phosphoethanolamine lipid IVa transport via vector periplasm to extracellular, encoded by imp and rlpB.

Genes: lptB, yjgP, yjgQ, yrbK, imp, rlpB